# UdhR regulon

Organism: Burkholderia cepacia AMMD
Source: RegPrecise 3
Regulator type: Transcription factor
Size: 3 genes in 3 operons
Method: comparative genomics reconstruction; positions are relative to the first gene's start codon

Regulated operons:
Operon exuT
  Site: TTGAAAAACGTTTTCCAT at -144 (score 6.2)
  exuT (Bamb_5234): Hexuronate transporter, MFS superfamily
Operon udhR
  Site: TCGGAAAACGTTTTCCAA at -157 (score 6.7)
  udhR (Bamb_5235): Transcriptional regulator for hexuronate utilization, LacI family
Operon udh
  Site: TTGGAAAACGTTTTCCGA at -86 (score 6.7)
  udh (Bamb_5236): Uronate dehydrogenase (EC 1.1.1.203)

Biological process: Glucuronate utilization; Galacturonate utilization
Regulator family: LacI
Regulator locus tag: Bamb_5235
Regulog: UdhR - Burkholderia
